Automatic matches of the figure's words to Homo sapiens gene names (unchecked): IGFBP5, MAPK1, MAP2K2, MAP2K1, MAPK14, IGFBP4, IGFBP7, MAPK9, IGFBP3, MAPK10, PRKCA, IGFBP6, MAPK13, IGFBP2, MAPK12, PRKD3, PRKCB, IGFBP1, MAPK11, MAPK8, PRKCD, AKT1, PRKCG, MAPK3, THBS1, PRKCZ, PRKCH, PRKCQ, PRKCI, PRKCE

Caption: CTGF Signaling in ChondrocytesCTGF interacts with (an) unknown receptor(s) on the surface of chondrocytes via binding of one or more of its four distinct modules. This interaction triggers various intracellular pathways. PKC plays an important upstream role in chondrocyte proliferation, maturation, and terminal differentiation via its activation of MEK, p38, and PKB, respectively. CTGF also activates the JNK pathway, which stimulates chondrocyte proliferation. CTGF-mediated activation of PI3K also stimulates chondrocyte terminal differentiation via PKB. (Note: This figure was adapted from Yosimichi, G., et al., (2006). Bone, 38(6), 853-863).
Paper: The Role of Connective Tissue Growth Factor (CTGF/CCN2) in Skeletogenesis. John A Arnott, et al. Crit Rev Eukaryot Gene Expr. ;21(1):43-69. PMC3357314, Figure 2
Pathway figure: CTGF Signaling in ChondrocytesCTGF interacts with (an) unknown receptor(s) on the surface of chondrocytes via binding of one or more of its four distinct modules
